Glyoxylate and dicarboxylate metabolism in Acinetobacter baumannii ATCC 17978
Subsystem of iACB23LX: Novel high-quality model of A. baumannii ATCC 17978 (BioModels MODEL2309120001), a genome-scale metabolic model of Acinetobacter baumannii ATCC 17978. It holds 27 reactions and 34 genes.

reaction | equation | compartment | EC | gene rule | PMID
ACS: Acetyl-CoA synthetase | Acetate + ATP + CoA => Acetyl-CoA + AMP + Diphosphate | cytosol | 6.2.1.1 | YP_001083193.1 or YP_001085177.1 or YP_001086300.1 | -
ACACT1r: Acetyl-CoA C-acetyltransferase | 2 Acetyl-CoA <=> Acetoacetyl-CoA + CoA | cytosol | 2.3.1.9 | YP_001084758.1 or YP_001085850.1 or YP_001085860.1 | -
CS: Citrate synthase | Acetyl-CoA + H2O + Oxaloacetate => Citrate + CoA + H+ | cytosol | 2.3.3.1, 2.3.3.16, 2.3.3.3 | YP_001085725.1 | -
ACONTa: Aconitase (half-reaction A, Citrate hydro-lyase) | Citrate <=> Cis-Aconitate + H2O | cytosol | 4.2.1.3 | - | -
ACONTb: Aconitase (half-reaction B, Isocitrate hydro-lyase) | Cis-Aconitate + H2O => Isocitrate | cytosol | 4.2.1.3 | YP_001085156.1 | -
ICL: Isocitrate lyase | Isocitrate => Glyoxylate + Succinate | cytosol | 4.1.3.1 | YP_001084042.1 | -
DDPGA: 2-dehydro-3-deoxy-phosphogluconate aldolase | 4 Hydroxy 2 oxoglutarate <=> Glyoxylate + Pyruvate | cytosol | 4.1.3.16, 4.1.3.42 | YP_001083541.1 | -
GLYCLTDx: Glycolate dehydrogenase (NAD) | Glyoxylate + H+ + NADH => Glycolate + NAD+ | cytosol | 1.1.1.26, 1.1.1.29, 1.1.1.79 | YP_001085273.1 | -
GLYCLTDy: Glycolate dehydrogenase (NADP) | Glyoxylate + H+ + NADPH => Glycolate + NADP+ | cytosol | 1.1.1.79 | YP_001085273.1 | -
MALS: Malate synthase | Acetyl-CoA + Glyoxylate + H2O => CoA + H+ + L-Malate | cytosol | 2.3.3.9 | YP_001084630.1 | -
MDH: Malate dehydrogenase | L-Malate + NAD+ <=> H+ + NADH + Oxaloacetate | cytosol | 1.1.1.299, 1.1.1.37 | YP_001086024.1 | -
CAT: Catalase | 2 Hydrogen peroxide => 2 H2O + O2 | cytosol | 1.11.1.21, 1.11.1.6 | YP_001086373.1 | -
FORAMD | Formamide + H2O => Formate + Ammonium | cytosol | 3.5.1.49 | - | -
FDH: Formate dehydrogenase | Formate + NAD+ => CO2 + NADH | cytosol | 1.2.1.2 | YP_001085029.1 or YP_001085658.1 or YP_001085659.1 | -
OXADC: Oxalate decarboxylase | H+ + Oxalate <=> CO2 + Formate | cytosol | 4.1.1.2 | - | -
FTHFD: Formyltetrahydrofolate deformylase | 10-Formyltetrahydrofolate + H2O => Formate + H+ + 5,6,7,8-Tetrahydrofolate | cytosol | 3.5.1.10 | YP_001083508.1 | -
GHMT2r: Glycine hydroxymethyltransferase, reversible | L-Serine + 5,6,7,8-Tetrahydrofolate <=> Glycine + H2O + 5,10-Methylenetetrahydrofolate | cytosol | 2.1.2.1 | YP_001084099.1 or YP_001084223.1 | -
GLYCL: Glycine Cleavage System | Glycine + NAD+ + 5,6,7,8-Tetrahydrofolate <=> CO2 + 5,10-Methylenetetrahydrofolate + NADH + Ammonium | cytosol | 1.4.4.2, 1.8.1.4, 2.1.2.10 | YP_001084561.1 | -
GCALDD: Glycolaldehyde dehydrogenase | Glycolaldehyde + H2O + NAD+ => Glycolate + 2 H+ + NADH | cytosol | 1.2.1.21 | - | -
GLNS: Glutamine synthetase | ATP + L-Glutamate + Ammonium => ADP + L-Glutamine + H+ + Phosphate | cytosol | 6.3.1.2 | YP_001085165.1 or YP_001085373.1 | -
HPYRI: Hydroxypyruvate isomerase | Hydroxypyruvate <=> 2-Hydroxy-3-oxopropanoate | cytosol | 5.3.1.22 | YP_001083626.1 | -
TRSARr: Tartronate semialdehyde reductase | 2-Hydroxy-3-oxopropanoate + H+ + NADH <=> (R)-Glycerate + NAD+ | cytosol | 1.1.1.60 | YP_001084819.1 | -
GLYCK: Glycerate kinase | ATP + (R)-Glycerate => 3-Phospho-D-glycerate + ADP + H+ | cytosol | 2.7.1.31 | YP_001085660.1 | -
HPYRRx: Hydroxypyruvate reductase (NADH) | H+ + Hydroxypyruvate + NADH => (R)-Glycerate + NAD+ | cytosol | 1.1.1.26, 1.1.1.29, 1.1.1.81 | YP_001085273.1 | -
HPYRRy: Hydroxypyruvate reductase (NADPH) | H+ + Hydroxypyruvate + NADPH => (R)-Glycerate + NADP+ | cytosol | 1.1.1.79, 1.1.1.81 | YP_001085273.1 | -
PGLYCP: Phosphoglycolate phosphatase | 2-Phosphoglycolate + H2O => Glycolate + Phosphate | cytosol | 3.1.3.18 | YP_001083132.1 or YP_001083350.1 or YP_001083463.1 or YP_001083862.1 or YP_001084293.1 or YP_001084687.1 or YP_001086390.1 | -
PPCOAC: Propionyl-CoA carboxylase | ATP + Bicarbonate + Propanoyl-CoA => ADP + H+ + (S)-Methylmalonyl-CoA + Phosphate | cytosol | 6.4.1.3 | YP_001086011.1 | -